2'-deoxythymidylyl-(3'-5')-2'-deoxyadenosine
Rattus norvegicus, Comparative Toxicogenomics Database, MeSH C028145

2'-deoxythymidylyl-(3'-5')-2'-deoxyadenosine results in decreased expression of protein:
- Acta2, Jag1, Notch1, Vim (PMID 27989784)

2'-deoxythymidylyl-(3'-5')-2'-deoxyadenosine results in increased expression of protein:
- Cdh1 (PMID 27989784)

Interactions in context:
- 2'-deoxythymidylyl-(3'-5')-2'-deoxyadenosine promotes the reaction [Emodin inhibits the reaction [TGFB1 protein results in increased expression of ACTA2 protein]] (PMID 27989784)
- 2'-deoxythymidylyl-(3'-5')-2'-deoxyadenosine promotes the reaction [Emodin inhibits the reaction [TGFB1 protein results in decreased expression of CDH1 protein]] (PMID 27989784)
- 2'-deoxythymidylyl-(3'-5')-2'-deoxyadenosine promotes the reaction [Emodin inhibits the reaction [TGFB1 protein results in increased expression of JAG1 protein]] (PMID 27989784)
- 2'-deoxythymidylyl-(3'-5')-2'-deoxyadenosine promotes the reaction [Emodin inhibits the reaction [TGFB1 protein results in increased expression of NOTCH1 protein]] (PMID 27989784)
- 2'-deoxythymidylyl-(3'-5')-2'-deoxyadenosine promotes the reaction [Emodin inhibits the reaction [TGFB1 protein results in increased expression of VIM protein]] (PMID 27989784)
- 2'-deoxythymidylyl-(3'-5')-2'-deoxyadenosine promotes the reaction [Emodin results in decreased activity of TGFB1 protein] (PMID 27989784)
